6-phosphofructokinase subunit beta (PFK2, YMR205C, UniProt P16862); also called 6PF-1-K subunit beta, Phosphofructokinase 2, Phosphohexokinase

Organism: Saccharomyces cerevisiae S288C
EC: 2.7.1.11
Location: Cytoplasm
General function: Involved in 6-phosphofructokinase activity
Specific function: ATP + D-fructose 6-phosphate = ADP + D- fructose 1,6-bisphosphate

Pathways:
Ethanol fermentation (PW002448); Fructose and mannose metabolism (ec00051); Galactose metabolism (ec00052); Glycolysis / Gluconeogenesis (ec00010); Methane metabolism (ec00680); Pentose phosphate pathway (ec00030)

Metabolites:
Fructose 6-phosphate; Fructose 1,6-bisphosphate; Adenosine triphosphate; D-fructose 1,6-bisphosphate; ADP

Gene Ontology:
Component: macromolecular complex; protein complex; 6-phosphofructokinase complex; cell part; intracellular part; cytoplasm
Function: phosphofructokinase activity; catalytic activity; transferase activity; 6-phosphofructokinase activity; transferase activity, transferring phosphorus-containing groups; phosphotransferase activity, alcohol group as acceptor
Process: monosaccharide metabolic process; hexose metabolic process; glucose metabolic process; glucose catabolic process; glycolysis; metabolic process; small molecule metabolic process; alcohol metabolic process

References:
PMID 2528496, PMID 9169872, PMID 8223596, PMID 11875433, PMID 14562106, PMID 12872131, PMID 15665377, PMID 17330950, PMID 17287358, PMID 17563356, PMID 18407956